Pathway figure: Sites of action of HMG-CoA reductase inhibitors and of squalene synthase inhibitors are shown
Paper: Squalene synthase inhibitors. V C Menys, et al. Br J Pharmacol. 2003 Jul;139(5):881-882. PMC1573925, F1

Caption: Sites of action of HMG-CoA reductase inhibitors and of squalene synthase inhibitors are shown. Putative functions of intermediates and derivatives of intermediates up to the first branch point in the biosynthetic pathway for cholesterol synthesis are shown (). PP; pyrophosphate.
